Organism: Homo sapiens

Ligands in cell-cell communication lists:
- CEACAM3 (Cell adhesion molecule CEACAM3): listed by Cellinker (via LIANA), NicheNet v2
- CEACAM5 (Cell adhesion molecule CEACAM5): listed by Cellinker (via LIANA), NicheNet v2
- CEACAM6 (Cell adhesion molecule CEACAM6): listed by NicheNet v2

Receptor: CEACAM7
Protein name: Cell adhesion molecule CEACAM7